Atogepant Predicted Metabolism Pathway (SMP0174566, PW176241)

Organism: Homo sapiens
Category: Metabolic

Summary:
Metabolites of Atogepant are predicted with biotransformer.

Proteins:
Cytochrome P450 3A4 (CYP3A4, P08684)

Compounds and other labels in the diagram:
Liver

References:
PMID 35536252, PMID 11181494, PMID 3460094, PMID 3267210